SynGO synapse annotation of Park7
Organism: Mus musculus
Type: Gene Ontology causal activity model
Rationale: Figure 1a-d: double immunofluorescence labeling of DJ-1 (PARK7) and synaptophysin (SYP) or synaptobrevin2 (VAMP2) in mouse cortical neurons showed extensive co-localization. Figure 1e: immunogold labeling for DJ-1 by electron microscopy (EM) was carried out in WT and DJ-1 KO mouse brains. Particles in the presynapse seem to co-localize mostly with synaptic vesicles in WT, no particles were observed in knockout controls. Figure 1f, S2: "Superresolution imaging also revealed that GFP-DJ-1 localization partially overlapped with or was adjacent to (i.e., within several hundred nanometers) that of VAMP2-mCherry (Fig. 1F and Fig. S2), suggesting that DJ-1 localizes to nerve terminals and may participate in synaptic functions, such as SV trafficking.". Experimental description: From results, Figure 1 legend: "Representative images of DJ-1 and synaptophysin immunocytochemistry. Mouse cortical neurons were fixed and double-stained with anti-DJ-1 (green) and antisynaptophysin (red) antibodies" M&M: "pEGFP - DJ-1 was generated using PCR. All constructs were verified by DNA sequencing. pSyn-ATP is gifted from Timothy A. Ryan, Weill Cornell Medical College, New York, NY (3). The anti - DJ-1 antibody was purchased from BD Bioscience and antisynaptophysin antibody from Synaptic System."

Annotated activities:
1. activity of Park7 [PMID 29386384]
   occurs in: synaptic vesicle (part of cerebral cortex) [PMID 29386384]

Gene products: Park7